Members of one enzyme class:

- 4-methylphenol dehydrogenase (hydroxylating). 4-methylphenol + 4 oxidized [azurin] + H2O = 4 reduced [azurin] + 4-hydroxybenzaldehyde + 4 H(+)
- (+)-pinoresinol hydroxylase. (+)-pinoresinol + 2 oxidized [azurin] + H2O = (+)-6-hydroxypinoresinol + 2 reduced [azurin] + 2 H(+)

These make up enzyme class EC 1.17.9.-: Oxidoreductases > Acting on CH or CH2 groups > With a copper protein as acceptor.
